SMU1 (smu-1 suppressor of mec-8 and unc-52 homolog (C. elegans))
Signalling relations curated in SPIKE. Organism: Homo sapiens.

- Interacts with: CUL4B (Y2H) [PMID 17145710]; GRB2 [PMID 12577067]